The pharmacoepigenomics informatics pipeline defines a pathway of novel and known warfarin pharmacogenomics variants
The pharmacoepigenomics informatics pipeline defines a pathway of novel and known warfarin pharmacogenomics variants. Ari Allyn-Feuer, et al. Pharmacogenomics. 2018 Apr;19(5):413-434. PMC6021929, F1

(A) The permissive candidacy portion of the PIP. GWAS lead SNPs and known significant genes for the phenotype of interest are encoded by the user in an MVF and expanded by population-specific linkage and body SNP mapping, respectively, to generate a list of permissive candidate variants (PCVs). (B) The ERV workflow. All of the PCVs are evaluated as putative regulatory SNPs using tissue-specific omics data on phenotype-relevant tissues encoded by the user in an MTF. They are evaluated according to the regulatory function of the chromatin state segment in which they reside, the dependence of that regulatory function on the variant allele and the presence of identifiable target gene relationships. (C) The coding variant (CV) workflow. In the CV workflow, all the PCVs are analyzed to investigate whether they are nonsynonymous CVs with a meaningful minor allele frequency. (D) The hierarchical mapping portion of the PIP. Variants passing either workflow (intermediate candidate variants) are associated with target genes, and those expressed in relevant tissues (per the MTF) are subjected to pathway mapping and gene-set enrichment in IPA®. Gene sets associated with significant and related pathways are regarded as substantive, and the variants influencing them (regulatory and coding) are considered candidate variants.ERV: Expression regulatory variant; GWAS: Genome-wide association study; IPA®: Ingenuity®Pathway Analysis; MTF: Master tissue file; MVF: Master variant file; PIP: Pharmacoepigenomics informatics pipeline.
